2-acylglycero-3-phospho-L-serine

SwissLipids class SLM:000001168.
Abbreviation: LPS
Synonyms: Lysophosphatidylserine
Parent class: Monoacylglycero-3-phospho-L-serine
Formula: C7H12NO9PR
SMILES: [NH3+][C@@H](COP([O-])(=O)OCC(CO)OC([*])=O)C([O-])=O
ChEBI: CHEBI:78214
Subclasses: 2-acyl-sn-glycero-3-phospho-L-serine
Lipid structures in the class: 64